NR4A1 knockdown confers hepatoprotection against ischaemia‐reperfusion injury by suppressing TGFB1 via inhibition of CYR61/NF‐KB in mouse hepatocytes
NR4A1 knockdown confers hepatoprotection against ischaemia‐reperfusion injury by suppressing TGFβ1 via inhibition of CYR61/NF‐κB in mouse hepatocytes. Jun Cao, et al. J Cell Mol Med. 2021 Jun;25(11):5099-5112. PMC8178266, F8

Molecular mechanism of NR4A1 implicated in the hepatic I/R injury. NR4A1, highly expressed in hepatic I/R injury, elevates CYR61 expression and activates the NF‐κB signalling pathway. Afterwards, NF‐κB p65 binds to the TGFβ1 promoter to activate TGFβ1 transcription, thus eventually exacerbating hepatic I/R injury

Possible Homo sapiens genes, matched automatically to the figure's text: NR4A1, RELA, SYT1, GORASP1, WNK1, CCN1, TGFB1
